Chd4 (MGI:MGI:1344380)
GO-CAM causal activity model. Organism: Mus musculus.

Annotated activities:
- Chd4 has protein binding; input Arid1a [physical interaction: PMID 24335282]
- Chd4 has protein binding; input Mta3; occurs in granulosa cell; occurs in ovary stratum granulosum [physical interaction: PMID 22075476]
- Chd4 has protein binding; input Hdac1; occurs in granulosa cell; occurs in ovary stratum granulosum [physical interaction: PMID 22075476]
- Chd4 has transcription factor binding; input Ikzf1 [physical interaction: PMID 15767674]
Other statements:
- Chd4 (located in nucleus (part of embryo; part of early embryonic cell (metazoa))) [direct assay: PMID 20720167]
- Chd4 (part of NuRD complex (located in granulosa cell (part of ovary stratum granulosum))) [direct assay: PMID 22075476]
- Chd4 (part of protein-DNA complex) [direct assay: PMID 21245044]
- Chd4 (part of protein-containing complex) [direct assay: PMID 19796622]